sungeidine F + 3'-phosphoadenylyl sulfate = sulfosungeidine F + adenosine 3',5'-bisphosphate + H(+)
Rhea reaction RHEA:79727

Left side:
- sungeidine F: CHEBI:220887; formula C30H21NO4S, charge 0; SMILES CC1=CC(=O)[C@H]2c3cccc4c3[C@H]3[C@@H]1[C@@H]2CN3c1ccc2c3c(c5c(c-4c13)C=C[C@@H](O)[C@@H]5O)SC2=O
- 3'-phosphoadenylyl sulfate [3'-phosphonato-5'-adenylyl sulfate(4−)]: CHEBI:58339; formula C10H11N5O13P2S, charge -4; SMILES Nc1ncnc2c1ncn2[C@@H]1O[C@H](COP(=O)([O-])OS(=O)(=O)[O-])[C@@H](OP(=O)([O-])[O-])[C@H]1O
Right side:
- sulfosungeidine F: CHEBI:230528; formula C30H20NO7S2, charge -1; SMILES CC1=CC(=O)[C@H]2c3cccc4c3[C@H]3[C@@H]1[C@@H]2CN3c1ccc2c3c(c5c(c-4c13)C=C[C@@H](O)[C@@H]5OS(=O)(=O)[O-])SC2=O
- adenosine 3',5'-bisphosphate [adenosine 3',5'-bismonophosphate(4−)]: CHEBI:58343; formula C10H11N5O10P2, charge -4; SMILES Nc1ncnc2c1ncn2[C@@H]1O[C@H](COP(=O)([O-])[O-])[C@@H](OP(=O)([O-])[O-])[C@H]1O
- H(+) [hydron]: CHEBI:15378; formula H, charge 1; SMILES [H+]
Reaction SMILES (left to right): C/C1=C/C(=O)[C@H]2C3=CC=CC4=C3[C@H]3[C@@H]1[C@@H]2CN3C1=C2C4=C3C=C[C@@H](O)[C@H](O)C3=C3SC(=O)C(=C32)C=C1.NC1=NC=NC2=C1N=CN2[C@@H]1O[C@H](COP(=O)([O-])OS(=O)(=O)[O-])[C@@H](OP(=O)([O-])[O-])[C@H]1O>>C/C1=C/C(=O)[C@H]2C3=CC=CC4=C3[C@H]3[C@@H]1[C@@H]2CN3C1=C2C4=C3C=C[C@@H](O)[C@H](OS(=O)(=O)[O-])C3=C3SC(=O)C(=C32)C=C1.NC1=NC=NC2=C1N=CN2[C@@H]1O[C@H](COP(=O)([O-])[O-])[C@@H](OP(=O)([O-])[O-])[C@H]1O.[H+]
Status: approved, chemically balanced.

Literature: PMID:38621346, PMID:31922407
